A KEGG ortholog group

Pathways:
* Homologous recombination (map03440)

Functional classification:
* KEGG Orthology (KO) > Brite Hierarchies > Protein families: genetic information processing > DNA repair and recombination proteins
* DNA repair and recombination proteins > Eukaryotic type > DSBR (double strand breaks repair) > HR (homologous recombination) > RecA family proteins

This ortholog is DNA repair protein RAD55.
KEGG ortholog K10957
Symbol: RAD55

Genes in model organisms:
* Saccharomyces cerevisiae (budding yeast): RAD55

References:
* Liu J et al. Rad51 paralogues Rad55-Rad57 balance the antirecombinase Srs2 in Rad51 filament formation. Nature 479:245-8 (2011) doi:10.1038/nature10522
